Malonyl-CoA biosynthesis in Campylobacter lari (strain RM2100 / D67 / ATCC BAA-1060)

Class: Lipid metabolism

Sub-pathway: malonyl-CoA from acetyl-CoA
Step 1 of 1: Acetyl-coenzyme A carboxylase carboxyl transferase subunit alpha, gene accA (Cla_0287), UniProt B9KF15, EC 2.1.3.15
  N(6)-carboxybiotinyl-L-lysyl-[protein] + acetyl-CoA = N(6)-biotinyl-L-lysyl-[protein] + malonyl-CoA [RHEA:54728]
  Location: Cytoplasm
  Function: Component of the acetyl coenzyme A carboxylase (ACC) complex. First, biotin carboxylase catalyzes the carboxylation of biotin on its carrier protein (BCCP) and then the CO(2) group is transferred by the carboxyltransferase to acetyl-CoA to form malonyl-CoA.
  Evidence for the pathway: by sequence model
